Psd3: innate immunity interactions
Curated in InnateDB. Organism: Mus musculus.

- Psd3 interacts with Tal1 (physical association; Psd3 dna). chromatin immunoprecipitation assay, hematopoietic progenitor cell, hematopoietic cell line, PMID 19346495